A KEGG ortholog group

Reactions catalysed
  5-Guanidino-2-oxopentanoate <=> 4-Guanidinobutanal + CO2 (R03178)

Pathways
  Arginine and proline metabolism (map00330)
  Metabolic pathways (map01100)

Functional classification
  Enzymes > 4. Lyases > 4.1  Carbon-carbon lyases > 4.1.1  Carboxy-lyases > 4.1.1.75  this ortholog

Name of this ortholog: 5-guanidino-2-oxopentanoate decarboxylase
KEGG ortholog K12253
Symbol: aruI
EC: 4.1.1.75

Genes in model organisms
  Pseudomonas aeruginosa PAO1: aruI

Cross-references
  COG: COG0028
  GO: 0047435

References
  Yang Z and Lu CD. Functional genomics enables identification of genes of the arginine transaminase pathway in Pseudomonas aeruginosa. J Bacteriol 189:3945-53 (2007) doi:10.1128/JB.00261-07
